omega-sulfo-II-dihydromenaquinone-9 biosynthesis (MetaCyc pathway; reactions matched in BKMS-react)

- beta-dihydromenaquinone-9 omega-hydroxylase (EC 1.14.15.27): beta-dihydromenaquinone-9 + 2 reduced ferredoxin [iron-sulfur] cluster + O2 = omega-hydroxy-beta-dihydromenaquinone-9 + 2 oxidized ferredoxin [iron-sulfur] cluster + H2O
   note: natural substrates, generic, protein
   ids: MetaCyc RXN-16853; BRENDA BR52434
- omega-hydroxy-beta-dihydromenaquinone-9 sulfotransferase (EC 2.8.2.40): 3'-phosphoadenylyl sulfate + omega-hydroxy-beta-dihydromenaquinone-9 = adenosine 3',5'-bisphosphate + omega-sulfo-beta-dihydromenaquinone-9
   note: natural substrates
   ids: MetaCyc RXN-16854; BRENDA BR53294
Gene names in square brackets are Swiss-Prot proteins with that EC number.